# LIN37 (lin-37 DREAM MuvB core complex component)

Organism: Homo sapiens
Source: PhosphoSitePlus regulatory sites

Modified sites with a known effect (1):
- S182 phosphorylation: ACRSRIPsPLQPEMQ | domain LIN37 | function: molecular association, regulation | protein binding: LIN52 (induced) | PMID 21498570

UniProt: Q96GY3
